CDS2 (Homo sapiens): relations recorded in Comparative Toxicogenomics Database
Gene-to-gene relations here were derived automatically, often by joining two papers through a shared chemical. They need not mean that one gene acts on the other.

CDS2 has its expression controlled by INS [PMID 28628672].
CDS2 is affected by 2,3,7,8-tetrachlorodibenzodioxine [PMID 21632981, 28213091]; 3-isobutyl-1-methyl-7H-xanthine [PMID 28628672]; FR900359 [PMID 37730182]; N(alpha)-methyl-L-tryptophan [PMID 31054353]; acrolein [PMID 32699268]; aflatoxin B1 [PMID 27153756, 30157460]; all-trans-retinoic acid [PMID 33167477]; alpha-pinene [PMID 32699268]; atrazine [PMID 22378314]; benzo[a]pyrene [PMID 30157460]; bisphenol A [PMID 26364221, 28628672, 29097150, 29275510]; bisphenol F [PMID 28628672]; carbamazepine [PMID 25979313]; dexamethasone [PMID 28628672]; formaldehyde [PMID 23649840]; indometacin [PMID 28628672]; ivermectin [PMID 32959892]; methylmercury chloride [PMID 28001369]; nickel sulfate [PMID 22714537]; ozone [PMID 32699268]; sodium arsenite [PMID 22714537]; sunitinib [PMID 31533062]; temozolomide [PMID 31758290]; valproic acid [PMID 17963808, 23179753, 24935251, 25979313]; volatile organic compound [PMID 32699268].
CDS2 is affected by vorinostat [PMID 27188386].